Reactions recorded in ECMDB (Escherichia coli K-12 MG1655)

Glyoxylic acid + Water + Acetyl-CoA => Coenzyme A + Hydrogen ion + L-Malic acid (PW_R002980)
2 Glyoxylic acid + Hydrogen ion => Carbon dioxide + Tartronate semialdehyde (PW_R002982)
Tartronate semialdehyde + NADH + Hydrogen ion => NAD + Glyceric acid (PW_R002983)
dGTP + Water <=> Deoxyguanosine + Triphosphate (R01856; PMID 22102590, 21988831)
Allantoic acid + Water + 2 Hydrogen ion => Carbon dioxide + Ammonium + S-ureidoglycine (PW_R002986)
S-ureidoglycine + Water => Ammonium + (S)-Ureidoglycolic acid (PW_R002987)
Pantetheine + Water => Pantothenic acid + Cysteamine (PW_R002989)
Pantothenic acid + Adenosine triphosphate => D-4'-Phosphopantothenate + Adenosine diphosphate + ADP (PW_R002990)
Pantetheine + Adenosine triphosphate => Pantetheine 4'-phosphate + Adenosine diphosphate + pantotheine 4'-phosphate + ADP (PW_R002992)
Adenosine triphosphate + D-Pantothenoyl-L-cysteine => Adenosine diphosphate + 4-Phosphopantothenoylcysteine + ADP (PW_R002994)
Cytidine triphosphate + D-4'-Phosphopantothenate + L-Cysteine => Cytidine monophosphate + Pyrophosphate + 4-Phosphopantothenoylcysteine (PW_R002991)
4-Phosphopantothenoylcysteine => Pantetheine 4'-phosphate + Carbon dioxide + pantotheine 4'-phosphate (PW_R002993)
Pantetheine 4'-phosphate + Adenosine triphosphate + pantotheine 4'-phosphate => Dephospho-CoA + Pyrophosphate (PW_R002995)
Water + Succinyl-CoA + Tetrahydrodipicolinate <=> Coenzyme A + N-Succinyl-2-amino-6-ketopimelate (R04365; PMID 21988831)
Adenosine triphosphate + Dephospho-CoA => Adenosine diphosphate + Coenzyme A + ADP (PW_R002996)
Dephospho-CoA + Water <=> Pantetheine 4'-phosphate + Adenosine monophosphate + pantotheine 4'-phosphate (PW_R002997)
L-Aspartic acid + Hydrogen ion => Carbon dioxide + beta-Alanine (PW_R003364)
a-Ketoisovaleric acid + 5,10-Methylene-THF + Water => Tetrahydrofolic acid + 2-dehydropantoate + 2-Dehydropantoate (PW_R002999)
beta-Alanine + Adenosine triphosphate + (R)-pantoate + (R)-Pantoate => Adenosine monophosphate + Pyrophosphate + Hydrogen ion + Pantothenic acid (PW_R003001)
beta-Alanine + Adenosine triphosphate => Adenosine monophosphate + Pyrophosphate + Hydrogen ion (PW_R003383)
Pantothenic acid + Adenosine triphosphate => Adenosine diphosphate + Hydrogen ion + D-4'-Phosphopantothenate + ADP (PW_R003002)
D-4'-Phosphopantothenate + Cytidine triphosphate + L-Cysteine => Cytidine monophosphate + Pyrophosphate + Hydrogen ion + 4-Phosphopantothenoylcysteine (PW_R003003)
4-Phosphopantothenoylcysteine + Hydrogen ion => Carbon dioxide + 4'-phosphopantetheine (PW_R003005)
1-Deoxy-D-xylulose 5-phosphate + Hydrogen ion + NADPH <=> 2-C-Methyl-D-erythritol-4-phosphate + NADP (R05688; PMID 21988831)
4'-phosphopantetheine + Adenosine triphosphate + Hydrogen ion => Pyrophosphate + Dephospho-CoA (PW_R003004)
Dephospho-CoA + Adenosine triphosphate => Hydrogen ion + Adenosine diphosphate + Coenzyme A + ADP (PW_R003006)
Iminoaspartic acid + Dihydroxyacetone phosphate => Phosphate + 2 Water + Quinolinic acid (PW_R003008)
Quinolinic acid + Hydrogen ion + Phosphoribosyl pyrophosphate => Carbon dioxide + Pyrophosphate + nicotinate beta-D-ribonucleotide + Nicotinamide ribotide (PW_R003009)
nicotinate beta-D-ribonucleotide + Adenosine triphosphate + Hydrogen ion + Nicotinamide ribotide => Pyrophosphate + Nicotinic acid adenine dinucleotide (PW_R003010)
Nicotinic acid adenine dinucleotide + Water + L-Glutamine + Adenosine triphosphate => Hydrogen ion + Adenosine monophosphate + Pyrophosphate + L-Glutamic acid + NAD + L-Glutamate (PW_R003011)
Nicotinic acid adenine dinucleotide + Adenosine triphosphate + Ammonium => Hydrogen ion + Adenosine monophosphate + Pyrophosphate + NAD (PW_R003012)
Nicotinic acid + Water + Adenosine triphosphate + Phosphoribosyl pyrophosphate => Phosphate + Adenosine diphosphate + Pyrophosphate + nicotinate beta-D-ribonucleotide + ADP + Nicotinamide ribotide (PW_R003016)
beta-nicotinamide D-ribonucleotide + Water + NMN => Ammonium + nicotinate beta-D-ribonucleotide + Nicotinamide ribotide (PW_R003017)
Farnesyl pyrophosphate + 8 Isopentenyl pyrophosphate => 8 Pyrophosphate + Undecaprenyl diphosphate (PMID 21988831)
Nicotinamide riboside + Adenosine triphosphate => Adenosine diphosphate + Hydrogen ion + beta-nicotinamide D-ribonucleotide + ADP + NMN (PW_R003022)
beta-nicotinamide D-ribonucleotide + Adenosine triphosphate + Hydrogen ion + NMN => Pyrophosphate + NAD (PW_R003023)
Uridine diphosphate-N-acetylglucosamine + (3R)-3-hydroxymyristoyl-[acp] => a holo-[acyl-carrier protein] + UDP-3-O-[(3R)-3-hydroxymyristoyl]-N-acetyl-α-D-glucosamine (PW_R003024)
UDP-3-O-[(3R)-3-hydroxymyristoyl]-N-acetyl-α-D-glucosamine + Water => Acetic acid + UDP-3-O-(3-Hydroxytetradecanoyl)-D-glucosamine (PW_R003025)
UDP-3-O-(3-Hydroxytetradecanoyl)-D-glucosamine + (3R)-3-hydroxymyristoyl-[acp] => Hydrogen ion + a holo-[acyl-carrier protein] + UDP-2-N,3-O-bis[(3R)-3-hydroxytetradecanoyl]-α-D-glucosamine (PW_R003026)
UDP-2-N,3-O-bis[(3R)-3-hydroxytetradecanoyl]-α-D-glucosamine + Water => Uridine 5'-monophosphate + Hydrogen ion + 2,3-bis[(3R)-3-hydroxymyristoyl]-α-D-glucosaminyl 1-phosphate (PW_R003027)
2,3-bis[(3R)-3-hydroxymyristoyl]-α-D-glucosaminyl 1-phosphate + UDP-2-N,3-O-bis[(3R)-3-hydroxytetradecanoyl]-α-D-glucosamine => Uridine 5'-diphosphate + Hydrogen ion + (2-N,3-O-bis(3-hydroxytetradecanoyl)-beta-D-glucosaminyl)-(1->6)-(2-N,3-O-bis(3-hydroxytetradecanoyl)-beta-D-glucosaminyl phosphate) (PW_R003028)
(2-N,3-O-bis(3-hydroxytetradecanoyl)-beta-D-glucosaminyl)-(1->6)-(2-N,3-O-bis(3-hydroxytetradecanoyl)-beta-D-glucosaminyl phosphate) + Adenosine triphosphate => Adenosine diphosphate + Hydrogen ion + (2-N,3-O-bis(3-Hydroxytetradecanoyl)-4-O-phosphono-beta-D-glucosaminyl)-(1->6)-(2-N,3-O-bis(3-hydroxytetradecanoyl)-beta-D-glucosaminyl phosphate) + ADP (PW_R003029)
D-Ribulose 5-phosphate => D-Arabinose 5-phosphate (PW_R003030)
Cytidine triphosphate + Hydrogen ion + PA(16:0/16:0) => CDP-1,2-didodecanoylglycerol + Pyrophosphate (PMID 21988831)
D-Arabinose 5-phosphate + Phosphoenolpyruvic acid + Water => Phosphate + 3-deoxy-D-manno-octulosonate 8-phosphate + 3-Deoxy-D-manno-octulosonate 8-phosphate (PW_R003031)
3-deoxy-D-manno-octulosonate 8-phosphate + Water + 3-Deoxy-D-manno-octulosonate 8-phosphate => Phosphate + 3-deoxy-D-manno-octulosonate + 3-Deoxy-D-manno-octulosonate (PW_R003032)
3-deoxy-D-manno-octulosonate + Cytidine triphosphate + 3-Deoxy-D-manno-octulosonate => Pyrophosphate + CMP-3-Deoxy-D-manno-octulosonate (PW_R003033)
CMP-3-Deoxy-D-manno-octulosonate + (2-N,3-O-bis(3-Hydroxytetradecanoyl)-4-O-phosphono-beta-D-glucosaminyl)-(1->6)-(2-N,3-O-bis(3-hydroxytetradecanoyl)-beta-D-glucosaminyl phosphate) => Cytidine monophosphate + Hydrogen ion + alpha-Kdo-(2 => 6)-lipid IVA + Cytidine monophosphate (PW_R003034)
alpha-Kdo-(2 => 6)-lipid IVA + CMP-3-Deoxy-D-manno-octulosonate => Cytidine monophosphate + Hydrogen ion + a-Kdo-(2->4)-a-Kdo-(2->6)-lipid IVA + Cytidine monophosphate + a-Kdo-(2->4)-a-Kdo-(2->6)-lipid IVA (PW_R003035)
a-Kdo-(2->4)-a-Kdo-(2->6)-lipid IVA + dodecanoyl-[acp]  => Lauroyl-KDO2-lipid IV(A) + a holo-[acyl-carrier protein] (PW_R003036)
Lauroyl-KDO2-lipid IV(A) + myristoyl-[acp] => a holo-[acyl-carrier protein] + (KDO)2-lipid A (PW_R003037)
(KDO)2-lipid A + ADP-L-glycero-beta-D-manno-heptose => Hydrogen ion + Adenosine diphosphate + heptosyl-Kdo2-lipid A + ADP + Heptosyl-KDO2-lipid A (PW_R003038)
heptosyl-Kdo2-lipid A + ADP-L-glycero-beta-D-manno-heptose + Heptosyl-KDO2-lipid A => Adenosine diphosphate + Hydrogen ion + (heptosyl)2-Kdo2-lipid A + ADP (PW_R003039)
(heptosyl)2-Kdo2-lipid A + UDP-Glucose => Uridine 5'-diphosphate + Hydrogen ion + glucosyl-(heptosyl)2-Kdo2-lipid A (PW_R003040)
Cytidine triphosphate + Hydrogen ion + PA(16:0/16:0) => CDP-1,2-dihexadec-9-enoylglycerol + Pyrophosphate (PMID 21988831)
glucosyl-(heptosyl)2-Kdo2-lipid A + Adenosine triphosphate => Adenosine diphosphate + Hydrogen ion + glucosyl-(heptosyl)2-Kdo2-lipid A-phosphate + ADP (PW_R003041)
glucosyl-(heptosyl)2-Kdo2-lipid A-phosphate + ADP-L-glycero-beta-D-manno-heptose => Adenosine diphosphate + Hydrogen ion + glucosyl-(heptosyl)3-Kdo2-lipid A-phosphate + ADP (PW_R003042)
glucosyl-(heptosyl)3-Kdo2-lipid A-phosphate + Adenosine triphosphate => Adenosine diphosphate + Hydrogen ion + glucosyl-(heptosyl)3-Kdo2-lipid A-bisphosphate + ADP (PW_R003043)
glucosyl-(heptosyl)3-Kdo2-lipid A-bisphosphate + UDP-α-D-galactose => galactosyl-glucosyl-(heptosyl)3-Kdo2-lipid A-bisphosphate + Uridine 5'-diphosphate + Hydrogen ion (PW_R003044)
galactosyl-glucosyl-(heptosyl)3-Kdo2-lipid A-bisphosphate + UDP-Glucose => Uridine 5'-diphosphate + Hydrogen ion + galactosyl-(glucosyl)2-(heptosyl)3-Kdo2-lipid A-bisphosphate (PW_R003045)